D-mannose(out) = D-mannose(in)
Rhea reaction RHEA:78391

Left side:
- D-mannose [D-mannopyranose] (outside): CHEBI:4208; formula C6H12O6, charge 0; SMILES OC[C@H]1OC(O)[C@@H](O)[C@@H](O)[C@@H]1O
Right side:
- D-mannose [D-mannopyranose] (inside): CHEBI:4208; formula C6H12O6, charge 0; SMILES OC[C@H]1OC(O)[C@@H](O)[C@@H](O)[C@@H]1O
Reaction SMILES (left to right): OC[C@H]1OC(O)[C@@H](O)[C@@H](O)[C@@H]1O>>OC[C@H]1OC(O)[C@@H](O)[C@@H](O)[C@@H]1O
Status: approved, transport across a membrane, chemically balanced.
Cross-references: MetaCyc RXN3O-9899

Enzymes curated in Swiss-Prot (6 proteins, 6 organisms):
- Plasmodium falciparum (isolate 3D7): HT1, Hexose transporter 1 (Q7KWJ5; physiological direction left-to-right; experimental; PMID:31996846)
- Toxoplasma gondii: GT1, Hexose transporter 1 (Q8MUM2; physiological direction left-to-right; experimental; PMID:19617561)
- Plasmodium knowlesi: HT1, Hexose transporter 1 (Q8I762; physiological direction left-to-right; by similarity)
- Plasmodium vivax: HT1, Hexose transporter 1 (Q700M0; physiological direction left-to-right; by similarity)
- Plasmodium vivax (strain Brazil I): HT1, Hexose transporter 1 (A0A0J9SZQ5; physiological direction left-to-right; by similarity)
- Plasmodium yoelii yoelii: HT1, Hexose transporter 1 (Q7RR38; physiological direction left-to-right; by similarity)

Literature: PMID:19617561, PMID:31996846
